Organism: Mus musculus
Source: PhosphoSitePlus regulatory sites

Modified sites with a known effect (1):
- S168 phosphorylation: RALLRVLsRYLLLAS | domain PH_RBD | function: intracellular localization; protein conformation; activity, inhibited | note: induces GLUT5 translocation | PMID 34045668

Protein: Tbc1d17 (TBC1 domain family, member 17)
Protein type: GAP; GAP, Rab
UniProt: Q8BYH7
